# Phospholipid phosphatase related
Organism: Homo sapiens
Source: HGNC, mainclass

Members (5):
PLPPR1, PLPPR2, PLPPR3, PLPPR4, PLPPR5